Cbll1 (MGI:MGI:2144842)
Organism: Mus musculus
Type: Gene Ontology causal activity model

Annotated activities:
- Cbll1 acts causally upstream of or within negative regulation of cell adhesion [PMID 11836526]
- Cbll1 acts causally upstream of or within positive regulation of cell migration [PMID 11836526]
- Cbll1 acts causally upstream of or within positive regulation of endocytosis [PMID 11836526]
- Cbll1 has protein binding; input Cdh1 [PMID 11836526]
- Cbll1 has ubiquitin protein ligase activity; input Cdh1 [PMID 11836526]